22-Hopanol (cpd03750) in ModelSEED biochemistry

formula C30H52O, charge 0, mass 428.0; SMILES CC(C)(O)[C@H]1CC[C@]2(C)[C@H]3CC[C@@H]4[C@@]5(C)CCCC(C)(C)[C@@H]5CC[C@@]4(C)[C@]3(C)CC[C@@H]12; InChIKey PNJBOAVCVAVRGR-UDCAXGDQSA-N

Synonyms: 22-hydroxyhopane; 29,29-dimethyl-21,30-dinorgammaceran-29-ol; A'-neogammaceran-22-ol; Diplopterol; Hopan-22-ol; diplopterol; hopan-22-ol

KEGG C06309; MetaCyc HOPAN-22-OL; ChEBI 36484; BiGG dpterol

Formed in:
- H2O + Supraene => 22-Hopanol (rxn05071, EC 4.2.1.129)
- L-Methionine + 5'-Deoxyadenosine + cob(III)alamin + 2-methyldiplopterol => S-Adenosyl-L-methionine + 22-Hopanol + Methylcobalamin (rxn45485)